A KEGG ortholog group

Pathways
Two-component system (map02020)

Functional classification
KEGG Orthology (KO) > Brite Hierarchies > Protein families: signaling and cellular processes > Transporters
Transporters > Other transporters > Electrochemical potential-driven transporters

This ortholog is copper/silver efflux system protein.
KEGG ortholog K07787
Symbol: cusA, silA

Genes in model organisms
Escherichia coli K-12 MG1655: cusA

Cross-references
COG: COG3696
TC: 2.A.6.1.3 2.A.6.1.4 2.A.6.1.8

References
Bagai I et al. Substrate-linked conformational change in the periplasmic component of a Cu(I)/Ag(I) efflux system. J Biol Chem 282:35695-702 (2007) doi:10.1074/jbc.M703937200
Outten FW et al. The independent cue and cus systems confer copper tolerance during aerobic and anaerobic growth in Escherichia coli. J Biol Chem 276:30670-7 (2001) doi:10.1074/jbc.M104122200
